MNXR169201: reaction in the MetaNetX namespace

Reaction: GDP (MNXM1103285) + H(+) (MNXM1) + beta-D-Gal-(1->4)-[alpha-L-Fuc-(1->3)]-beta-D-GlcNAc-(1->3)-beta-D-Gal-(1->4)-beta-D-GlcNAc-(1->3)-beta-D-Gal-(1->4)-beta-D-Glc-(1<->1')-Cer (MNXM7896) = GDP-beta-L-fucose (MNXM1364176) + a neolactoside nLc6Cer (MNXM162662)
Mass and charge balanced.

The same reaction in each source database:
- Rhea 48368: a neolactoside nLc6Cer + GDP-beta-L-fucose = beta-D-Gal-(1->4)-[alpha-L-Fuc-(1->3)]-beta-D-GlcNAc-(1->3)-beta-D-Gal-(1->4)-beta-D-GlcNAc-(1->3)-beta-D-Gal-(1->4)-beta-D-Glc-(1<->1')-Cer + GDP + H(+)
